Left side:
- 2 x beta-alanyl-dopamine [N‐β‐alanyldopamine(1+)]: CHEBI:192799; formula C11H17N2O3, charge 1; SMILES [NH3+]CCC(=O)NCCc1ccc(O)c(O)c1
- O2 [dioxygen]: CHEBI:15379; formula O2, charge 0; SMILES O=O
Right side:
- 2 x N-beta-alanyldopamine quinone [N-β-alanyldopamine quinone(1+)]: CHEBI:747716; formula C11H15N2O3, charge 1
- 2 x H2O [water]: CHEBI:15377; formula H2O, charge 0; SMILES O
Status: approved, chemically balanced.

Enzymes curated in Swiss-Prot (12 proteins, 11 organisms):
- Anopheles gambiae (African malaria mosquito): Multicopper oxidase 3 (A5YVV0; experimental; PMID:22479493); Lac2, Laccase 2 (Q58IU3; experimental; PMID:22198355)
- Manduca sexta (Tobacco hawkmoth) (Tobacco hornworm): Laccase 2 (Q8I8Y0; experimental; PMID:19576986)
- Tribolium castaneum (Red flour beetle): Laccase 2 (Q49I41; experimental; PMID:22198355)
- Anopheles sinensis (Mosquito): Lac2, Laccase 2 (A0A084WL27; by similarity)
- Apis mellifera (Honeybee): lac2, Laccase 2 (A0A7M7GPP7; by similarity)
- Bombyx mori (Silk moth): Laccase2, Laccase 2 (A0A8R2QVC6; by similarity)
- Drosophila melanogaster (Fruit fly): stw, Laccase 2 (A1Z6F5; by similarity)
- Megacopta punctatissima (Japanese common plataspid stinkbug): laccase2, Laccase 2 (E9RH11; by similarity)
- Monochamus alternatus (Japanese pine sawyer beetle): Laccase 2 (A7XQS2; by similarity)
- Nysius plebeius (Australian false chinch bug): laccase2, Laccase 2 (E9RH12; by similarity)
- Riptortus pedestris (Bean bug): laccase2, Laccase 2 (E9RH10; by similarity)

Literature: PMID:19576986, PMID:22198355

These participants make up RHEA:87967: 2 beta-alanyl-dopamine + O2 = 2 N-beta-alanyldopamine quinone + 2 H2O
